N-acyl-D-amino-acid deacylase
EC 3.5.1.81
Class: Hydrolases > Acting on carbon-nitrogen bonds, other than peptide bonds > In linear amides
Systematic name: N-acyl-D-amino acid amidohydrolase

Reaction:
N-acyl-D-amino acid + H2O = a carboxylate + D-amino acid

Reactions in KEGG:
N-Acyl-D-amino acid + H2O <=> Carboxylate + D-Amino acid (R02192)

Substrates:
N-acyl-D-amino acid; H2O

Products:
carboxylate; D-amino acid

Comment:
The enzyme from Alcaligenes denitrificans subsp. xylosoxydans and Alcaligenes xylosoxydans subsp. xylosoxydans has wide specificity; hydrolyses N-acyl derivative of neutral D-amino acids. Used in separating D- and L-amino acids. Requires zinc.

Orthologs:
N-acyl-D-amino-acid deacylase (K06015)

History:
EC 3.5.1.81 created 1999

References:
Wakayama M et al. Cloning and sequencing of a gene encoding D-aminoacylase from Alcaligenes xylosoxydans subsp. xylosoxydans A-6 and expression of the gene in Escherichia coli. Biosci Biotechnol Biochem 59:2115-9 (1995) PMID:8541651
Wakayama M et al. Overproduction of D-aminoacylase from Alcaligenes xylosoxydans subsp. xylosoxydans A-6 in Escherichia coli and its purification. Protein Expr Purif 7:395-9 (1996) PMID:8776758
